Floxuridine
Homo sapiens, Comparative Toxicogenomics Database, MeSH D005467

Floxuridine results in increased expression of protein:
- TK1 (PMID 16951200)
- TP53 (PMID 19015155)

Floxuridine results in increased activity of protein:
- CHEK2 (PMID 22194930)

Floxuridine affects the activity of protein:
- TP53 (PMID 35435491)

Floxuridine affects the expression of mRNA:
- UNG (PMID 16951200)

Floxuridine affects the expression of protein:
- UNG (PMID 16951200)

Floxuridine affects the stability of protein alternative form:
- UNG (PMID 16951200)

Interactions in context:
- APEX1 protein mutant form results in increased susceptibility to Floxuridine (PMID 19470598)
- APEX1 protein results in decreased susceptibility to Floxuridine (PMID 22194930)
- ATR protein results in decreased susceptibility to Floxuridine (PMID 21613406, 22194930)
- C1QBP protein results in decreased susceptibility to Floxuridine (PMID 25354864)
- Floxuridine results in increased phosphorylation of and results in increased activity of CHEK1 protein (PMID 21613406, 22194930)
- Floxuridine results in increased phosphorylation of and results in increased activity of CHEK2 protein (PMID 21613406)
- MLH1 protein results in decreased susceptibility to Floxuridine (PMID 22194930)
- olaparib inhibits the reaction [MLH1 protein results in decreased susceptibility to Floxuridine] (PMID 22194930)
- MSH2 protein results in decreased susceptibility to Floxuridine (PMID 22194930)
- olaparib inhibits the reaction [MSH2 protein results in decreased susceptibility to Floxuridine] (PMID 22194930)
- MTHFR protein affects the susceptibility to Floxuridine (PMID 18202788)
- PARP1 protein results in decreased susceptibility to Floxuridine (PMID 21613406)
- TIMP3 gene modified form results in decreased susceptibility to Floxuridine (PMID 18202788)
- TIMP3 protein affects the susceptibility to Floxuridine (PMID 18202788)
- TYMS protein affects the susceptibility to Floxuridine (PMID 10482907)
- TYMS protein results in decreased susceptibility to Floxuridine (PMID 15040806, 17018589)
- TYMS results in increased susceptibility to Floxuridine (PMID 2537495)
- UNG protein results in increased susceptibility to Floxuridine (PMID 16951200)
- XRCC1 protein results in decreased susceptibility to Floxuridine (PMID 21613406, 22194930)
- XRCC4 results in decreased susceptibility to Floxuridine (PMID 21785230)

Effects on cell and tissue processes:
- [Floxuridine co-treated with Glucose] results in increased apoptotic process, in U937 Cells (PMID 15251465)
- Floxuridine results in increased apoptotic process, in T-Lymphocytes, Cell Line, Tumor (PMID 8554984)
- benzyloxycarbonyl-valyl-alanyl-aspartyl-fluoromethane inhibits the reaction [Floxuridine results in increased phosphatidylserine exposure on apoptotic cell surface], in Kidney Tubules, Proximal, Cell Line, Tumor (PMID 17097791)
- Floxuridine results in increased phosphatidylserine exposure on apoptotic cell surface, in Kidney Tubules, Proximal, Cell Line, Tumor (PMID 17097791)
- Floxuridine results in decreased xenobiotic transmembrane transport, in HEK293 Cells, Cell-Free System (PMID 15897250)
- [Floxuridine results in decreased xenobiotic transmembrane transport] which results in decreased export of Fluorodeoxyuridylate, in HEK293 Cells, Cell-Free System (PMID 15897250)
